Rosmarinic Acid
organism not stated, Comparative Toxicogenomics Database, MeSH D000097123

Interactions in context:
- Rosmarinic Acid inhibits the reaction [XDH protein alternative form results in increased chemical synthesis of Uric Acid] (PMID 19231354)
- Rosmarinic Acid inhibits the reaction [XDH protein alternative form results in increased reduction of bis(2,9-dimethyl-1,10-phenanthroline)copper(II)] (PMID 19231354)
